Soluble klotho pleiotropic functions and FGF23 – sKlotho interactions
Uremic Cardiomyopathy: A New Piece in the Chronic Kidney Disease-Mineral and Bone Disorder Puzzle. Paulo G. de Albuquerque Suassuna, et al. Front Med (Lausanne). 2018;5:206. PMC6066558, F4

Schematic representation of soluble klotho pleiotropic functions and FGF23 – sKlotho interactions. Soluble klotho can modulate several signaling pathways by receptor or soluble factor biding. In relation to circulating FGF23, soluble klotho can bind it and act in three different ways: First, as decoy receptor leading to FGF23 inactivation or excretion; second, as a bona fide co-receptor, favoring FGF23 biding to FGFR1c, and third, soluble klotho can also serve as a on demand co-receptor to FGFR1c on cardiomyocyte membrane, changing the signaling pathway through FGF23 can act on myocardium. FGF23, Fibroblast growth factor 23; FGFR4, Type 4 fibroblast growth factor receptor; NFAT, Nuclear factor of activated T-cells; FGFR1c, Type 1c fibroblast growth factor receptor; IGF1R, Insulin growth factor 1 receptor; TGFβRII, Type II transforming growth factor β.

Text mining of the figure suggests these Homo sapiens genes: FGF23, TRPC6, IGF1R, FGFR4
Text mining of the figure suggests these Mus musculus genes: Fgf23, Trpc6, Igf1r, Tgfbr2, Fgfr4
